The Silicon Transporter (Sit) Family (TC 2.A.32)

Transporter Classification Database family. Class 2: Electrochemical Potential-driven Transporters; subclass 2.A: Porters (uniporters, symporters, antiporters). 16 transport systems.

2.A.32.1.1  Silicon transporter of 548 aas and 10 probable TMSs in a 2 + 3 + 2 + 3 TMS arrangement. It has a conserved aa motif, CMLD. Hydropathy profiles suggest that CMLD occupies a position between two TMSs. These two TMSs are candidates for a role of the channel through which transport of silicic acid occurs (Shcherbakova et al. 2006).
Example: Sit1 of Cylindrotheca fusiformis (marine diatom) [Marine diatoms]
Substrates: silicate(4-), silicon atom
Protein: Q39510 - Sit1 - Cylindrotheca fusiformis (Marine diatom) - 10 TMS - Apical cell membrane / Multi-pass membrane protein
PMIDs: 9034185
Pfam: PF03842

2.A.32.1.2  Silicon transporter, SIT1, of 546 aas and 10 probable TMSs in a 2 + 3 + 2 + 3 TMS arrangement.
Example: SIT1 of Nitzschia alba (marine diatom)
Substrates: silicic acid, silicon atom
Protein: Q0QVN6 - Silicon transporter - Nitzschia alba (Marine diatom) - 11 TMS

2.A.32.1.3  Silicic acid transport protein, SIT, of 571 aas and 12 or 13 TMSs in a possible 1 + 2 + 3 + 2 + 3 +2 TMS arrangement.
Example: SIT of Ulnaria acus
Substrates: silicic acid, silicic acid
Protein: C3TYS7 - Silicic acid transport protein - Ulnaria acus - 12 TMS

2.A.32.1.4  Silicic acid transporter, Sit1, of 503 aas and 10 TMSs in a 2 + 3 + 2 + 3 TMS arrangement (Durak et al. 2016).
Example: Sit1 of Prymnesium neolepis
Substrates: silicic acid
Protein: ALJ75583.1 - SIT1 - Prymnesium neolepis - 10 TMS

2.A.32.1.5  Silicon transporter alpha, Sit, of 527 aas and 10 TMSs in a 2 + 3 + 2 + 3 TMS arrangement.
Example: Sit of Helgoeca nana
Substrates: silicic acid
Protein: AOW69268.1 - silicon transporter alpha - Helgoeca nana - 11 TMS

2.A.32.1.6  Putative silicon transporter of 225 aas, Sit, with proably 5 or 6 TMSs in a 2 + 3 or 2 + 3 + 1 TMS arrangement. This sequence (which could be a fragment) shows about the same percent identity with both halves of the longer proteins listed in TC#s 2.A.32.1.1 - 1.5.
Example: Sit of Fragilaria crotonensis
Substrates: silicic acid
Protein: KAI2499937.1 - Silicon transporter - Fragilaria crotonensis - 6 TMS

2.A.32.1.7  Silicon transporter, Sit, of 477 aas and 10 TMSs in a 2 + 3 + 2 + 3 TMS arrangement.
Example: Sit of Ochromonas distigma
Substrates: silicon atom
Protein: AOW69275.1 - silicon transporter - Ochromonas distigma - 9 TMS

2.A.32.1.8  Uncharacterized protein of 407 aas with 5 TMSs in a 2 + 3 TMS arrangement (residues 1 - 210) followed by a 200 residue hydrophilic domain. Residues 1 - 210 show about equal sequence similarity with the two halves of all of the full length sequences (2.A.32.1.1 - 1.5 and 1.7). The N-terminal half of the protein seems to be a half transporter and may function as a dimer in the membrane.
Example: UP of Styela clava
Protein: XP_039259878.1 - uncharacterized protein LOC120336297 - Styela clava - 5 TMS

2.A.32.1.9  Uncharacterized protein of 352 aas and 5 N-terminal TMSs (residues 1 - 210) followed by a 150 residue hydrophilic domain, similar in sequence to that of TC# 2.A.32.1.8.
Example: UP of Phallusia mammillata
Protein: CAB3263294.1 - uncharacterized protein LOC108950256 - Phallusia mammillata - 5 TMS

2.A.32.1.10  Uncharacterized half transporter of 361 aas with 5 TMSs in a 2 + 3 TMS arrangement followed by a hydrophilic domain similar in sequence to those for 2.A.32.1.8 and 9.
Example: UP of Ciona intestinalis (vase tunicate)
Protein: XP_026694216.1 - uncharacterized protein LOC108950256 isoform X2 - Ciona intestinalis - 5 TMS

2.A.32.1.11  Silicon transporter-like 1, Sit-L, of 368 aas and 5 (2 + 3) TMSs followed by a hydrophilic domain.
Example: Sit-L of Phaeodaria sp.
Protein: AOW69255.1 - silicon transporter-like 1, partial - Phaeodaria sp. OSH121 - 5 TMS

2.A.32.1.13  Uncharacterized protein of 225 aas and 5 TMSs in a 2 + 3 TMS arrangement.
Example: UP of Cyanobium sp.
Protein: MAR05592.1 - MAG: hypothetical protein CL862_00590 - Cyanobium sp. NAT70 - 5 TMS

2.A.32.1.14  Uncharacterized protein of 222 aas and 5 TMSs in a 2 + 3 TMS arrangement.
Example: UP of Synechococcus sp
Protein: WP_028953550.1 - hypothetical protein - Synechococcus sp. CC9616 - 5 TMS

2.A.32.1.15  Uncharacterized protein of 525 aas and 5 TMSs in a 2 + 3 TMS arrangement, with two moderately hydrophobic peaks preceeding these TMSs.
Example: UP of Gammaproteobacteria bacterium (marine metagenome)
Protein: HAU68160.1 - MAG TPA: hypothetical protein DCW52_07135 - Gammaproteobacteria bacterium - 6 TMS

2.A.32.1.16  Putative silicon transporter of 1555 aas with ~30 TMSs including 6 repeats of the usual 2 + 3 TMS repeat, characteristic of this family.
Example: Silicon transporter of Nitzschia inconspicua
Protein: KAG7338439.1 - silicon transporter - Nitzschia inconspicua - 29 TMS

2.A.32.1.17  Uncharacterized protein of 542 aas and 4 - 6 TMSs in a 2 + 2, 2 + 3 or 3 + 3 TMS arrangement. The first TMS of the first set of 3, and the last TMS in the second set of 3 show very weak hydrophobicity.
Example: UP of Armatimonadetes bacterium (aquatic metagenome)
Protein: NQV17468.1 - MAG: hypothetical protein HQ534_02870 - Armatimonadetes bacterium - 6 TMS